# Asparagine biosynthesis

Organism: Bacteria and Archaea
Source: COG database 2024

Orthologous groups:
- AsnB: Asparagine synthetase B (glutamine-hydrolyzing) (COG0367; category amino acid transport and metabolism; PMID 25951518; PDB 2ETD)
- AsnA: Asparagine synthetase A (COG2502; category amino acid transport and metabolism; PDB 11AS)
